Relations of Homo sapiens CNTNAP3P2 in Comparative Toxicogenomics Database, through Pathway Commons
Pathway Commons computed the links between genes from records about chemicals. Many just mean that two genes share a chemical or a treatment in the cited papers.

CNTNAP3P2 has its expression controlled by NOG [PMID 27188386].
CNTNAP3P2 is affected by dorsomorphin [PMID 27188386]; mercury dibromide [PMID 26272509, 27188386]; methylmercury chloride [PMID 28001369]; nickel atom [PMID 24768652]; p-chloromercuribenzoic acid [PMID 26272509]; phenylmercury acetate [PMID 26272509, 27188386]; sodium arsenite [PMID 34032870]; thimerosal [PMID 27188386]; trichostatin A [PMID 26272509]; valproic acid [PMID 28001369].